Organism: Escherichia coli
Category: Protein

Summary
The ribonuclease & pyrimidine biosynthesis operon is a bicistronic operon consisting of the genes rph and pyrE. This operon is regulated by a rho-independent terminator in between rph and pyrE and a rho-independent terminator downstream of pyrE.

Proteins
DNA-directed RNA polymerase subunit beta (rpoB, P0A8V2); DNA-directed RNA polymerase subunit beta' (rpoC, P0A8T7); RNA polymerase, sigma 70 (sigma D) factor (rpoD, P00579); DNA-directed RNA polymerase subunit alpha (rpoA, P0A7Z4)

Reactions
1. RNA polymerase sigma 70 (rpoC, rpoB, rpoA, rpoD) => RNA polymerase sigma 70 (rpoC, rpoB, rpoA, rpoD) (the change is not specified)
2. RNA polymerase sigma 70 (rpoC, rpoB, rpoA, rpoD) => Promoter + RNA polymerase sigma 70 (rpoC, rpoB, rpoA, rpoD)

Pathway: Operon: Ribonuclease & Pyrimidine Biosynthesis II (SMP0002236, PW002304)